Antagonism, Androgen receptor leads to Nipple retention (NR), increased
Key event relationship 2133, AOP-Wiki
Upstream event: Antagonism, Androgen receptor
Downstream event: Nipple retention (NR), increased

Taxa (evidence): rat (high), mouse (low)
Life stages: Foetal (high)
Sex: Male (high)

Part of:
- Androgen receptor (AR) antagonism leading to nipple retention (NR) in male (mammalian) offspring (AOP 344)

Description:
This KER links antagonism of the androgen receptor (AR) during fetal development to increased nipple/areola retention (NR) in male rodent offspring.
The KER is not directly applicable to humans, as both males and females have two nipples, and there is no known effect of androgens on their development (Schwartz et al., 2021). However, NR is a clear readout of reduced androgen action, fetal masculinization and sexual differentiation during development, which is relevant to humans, mammals (Schwartz et al., 2021), and vertebrates more broadly (Ogino et al., 2023). It is included as a mandatory endpoint in several rodent OECD Test Guidelines (OECD, 2025a, 2025b, 2025c) and, in OECD GD 151, is considered an adverse outcome applicable to the setting of Points of Departure for use in human health risk assessment (OECD, 2013). NR can also be used as an indicator of anti-androgenicity in mammals and vertebrates in the environment due to the conserved nature of the AR and its implication in sexual differentiation across species (Ogino et al., 2023).

Evidence collection:
A semi-systematic literature search was conducted during March 2022 in the peer-reviewed databases PubMed and Web of Science, using the search terms “(Nipple) AND (retain* OR retention) AND (androgen)” as well as “(Androgen receptor OR AR) AND (active*) AND (nipple OR areolae) AND (retain* OR retention)”. These searches resulted in 138 papers in total. Upon removal of duplicates, papers were screened according to title, abstract and ultimately full text based on pre-defined inclusion criteria. In vivo studies were included if (i) the study was carried out in mice or rats, (ii) NR in males was investigated as an endpoint, (iii) AR antagonism was the suspected mechanism of action and (iv) anti-androgenic effects of single substance exposures (i.e., not studies on chemical mixtures) were investigated. In vitro studies were included if they contained mechanistic information on AR inhibition by chemical stressors (Pedersen et al., 2022).

Biological plausibility:
The biological plausibility for this KER is judged to be high based on the following:
- Sexual differentiation happens in fetal life. The testes are developed and start to produce testosterone that is converted in other tissues by the enzyme 5-alpha-reductase to the more potent androgen dihydrotestosterone (DHT). Both hormones bind and activate the AR, which in turn drives the masculinization of the male fetus (Schwartz et al., 2021; Welsh et al., 2014).
- Fetal masculinization depends on the activation of androgen signalling during a critical time window, the masculinization programming window (MPW), from gestational day (GD) 16-20 in rats, 14.5-16.5 in mice and presumably gestation weeks (GWs) 8-14 in humans (Amato et al., 2022; Welsh et al., 2008).
- The fetal masculinization process involves a range of tissues and organs, including the nipple anlagen in rodents (primarily investigated in laboratory rats and mice). In humans, both sexes have two nipples. In contrast, rodents such as laboratory rats and mice are sexually dimorphic, with females having 12 (rats) and 10 (mice) nipples, and males generally having none (Mayer et al., 2008; Schwartz et al., 2021). In both male and female mouse embryos, stem cells differentiate into a mammary gland, with nipple anlagen being visible by embryonic day 11.5 (Mayer et al., 2008). In male embryos, the presence of androgen leads the nipple anlagen to regress a few days later (Kratochwil, 1977; Kratochwil & Schwartz, 1976) . The androgen responsiveness in the nipple anlagen is rather short, in mice, starting late embryonic day 13, with loss of responsiveness on embryonic day 15 (Imperato-McGinley et al., 1986; Kratochwil, 1977) and thus roughly following the timing of the MPW.
- Nipple formation is inhibited in female mouse and rat fetuses exposed to androgens during gestation (Goldman et al., 1976; Greene et al., 1941; Imperato-McGinley et al., 1986).
- Male Tfm-mutant mice, which are insensitive to androgens and believed to be so due to a nonfunctional AR, present with retained nipples (Kratochwil & Schwartz, 1976).
- Multiple mechanisms of action may potentially lead to NR in male mouse and rat offspring. DHT is the main androgen responsible for regression of the nipples through interaction with AR in the nipple anlagen (Imperato-McGinley et al., 1986). Inhibition of testosterone synthesis or the conversion of testosterone to DHT, increased metabolism of androgens, or direct interference with AR activation may thus all lead to nipple/areola retention (Imperato-McGinley et al., 1986; Schwartz et al., 2021).

Empirical evidence:
The empirical support from studies in animals for this KER is judged as high overall.
The relationship is supported by numerous studies demonstrating induction of NR in male offspring after in utero exposure to substances known to antagonise AR in vitro (fenitrothion, flutamide, linuron, mancozeb, pp’-DDE, prochloraz, procymidone, pyrifluquinazon, tebuconazole and vinclozolin) (Pedersen et al., 2022; Appendix 1, 12h4h48cc2_KER_2133_Appendix_1.pdf). The empirical evidence includes only studies conducted in rats, although it is believed that the link also exists in mice, and other rodent species (Pedersen et al., 2022). Some inconsistences in the empirical evidence for 3 of the substances were observed. These could, however, be explained by differences in dose levels, and the level of confidence for prenatal exposure to these substances resulting in increased NR in male offspring is judged to be strong (Appendix 1,12h4h48cc2_KER_2133_Appendix_1.pdf).
Dose concordance
Dose concordance is challenging to assess for this KER since the upstream event is measured in vitro and the downstream event is measured in vivo.
Temporal concordance
Temporal concordance can only be considered from a theoretical perspective since the downstream event, ‘increased NR’, is a result of the disruption of the normal regression of nipple anlagen in male rodents induced during a short window of gestational development (in mice of approximately 2 days), but usually measured at PND12-14 in rats. Earlier than this, the areolae are not yet visible through the skin and later than this, the animals grow fur and need to be shaved for proper examination. This is supported by several of the studies in the empirical evidence, where the test substance was administered during a short period during gestation and nipple retention was observed postnatally.
Based on current knowledge, it is understood that the upstream event – antagonism of the AR – takes place minutes to hours after exposure to an anti-androgenic substance.

Uncertainties and inconsistencies:
One key uncertainty for this KER is that timing of AR antagonism during the critical masculinization window is essential, but the exact window differs across species

Known modulating factors:
A well-established modulating factor for androgen action is genetic variations in the AR, which decrease the function of the receptor. For example, longer CAG repeat lengths have been associated with decreased AR activation (Chamberlain et al., 1994; Tut et al., 1997).
Rat strain is another important modulating factor, with studies showing that the Long-Evans Hooded rat is less sensitive to nipple/areola retention than the Sprague-Dawley rat (Wolf et al., 1999; You et al., 1998).

Quantitative understanding:
The quantitative understanding of the relationship between decreased AR activity and NR is challenged by the fact that the potency of AR antagonism in vitro is not proportional to the magnitude of NR observed in vivo (Gray et al., 2019).

Response-response relationship:
The difficulties in extrapolating potency from in vitro to in vivo studies were exemplified by a comparison of the effects of pyrifluquinazon and bisphenol C in vitro and in utero. In vitro, bisphenol C antagonized the androgen receptor with a much higher potency than pyrifluquinazon, but in vivo the potencies were reversed with pyrifluquinazon exposure leading to NR at lower exposure levels than bisphenol C (Gray et al., 2019).

Time scale:
AR activation operates on a time-scale of minutes. The AR is a ligand-activated nuclear receptor and transcription factor. Upon ligand binding a conformational change and subsequent dimerisation of the AR take place within 3-6 minutes (Schaufele et al., 2005). Nuclear translocation (Nightingale et al., 2003) and promoter interactions occur within 15 minutes of ligand binding, and RNA polymerase II and coactivator recruitment are then proposed to occur transiently with cycles of approximately 90 minutes (Kang et al., 2002).
For the downstream event, the time-scale for observing a measurable effect on nipple/areola retention is closer to days and weeks, depending on species. For instance, in mice, the nipple anlage are responsive to androgen action at embryonic day 13-15, while a sexual dimorphism of the nipples/areolas can first be observed after birth (Imperato-McGinley et al., 1986) .

Feedback loops:
Not relevant for this KER.

Taxonomic applicability:
Taxonomic
The KER is considered directly applicable to rats and mice, in which males normally have no nipples due to high levels of androgens during development, leading to regression of nipple anlagen. The empirical evidence supports the relevance to rats, whereas the relevance in mice is assumed based on knowledge about developmental biology in this species. Applicability may extend to most rodents.
While NR is not directly translatable to humans, it serves as a clear indicator of diminished androgen activity causing disrupted fetal masculinisation and sexual differentiation during development - an effect considered relevant to mammals, humans (Schwartz et al., 2021) and vertebrates more broadly (Ogino et al., 2023). NR is included as a mandatory endpoint in several rodent OECD Test Guidelines (OECD 2025a; OECD 2025b, OECD 2025c) and in OECD GD 151 considered an adverse outcome applicable to the setting of Points of Departure for use in human health risk assessment (OECD, 2013). NR can also be used as an indicator of anti-androgenicity in mammals and vertebrates in the environment due to the conserved nature of the AR and its implication in sexual differentiation across species (Ogino et al., 2023).
Life stage
Programming of nipple/areola regression in males occurs during a short window of sensitivity to androgens in the nipple anlagen during fetal life. This takes place in rats around GD16-20 (Imperato-McGinley et al., 1986), which is, therefore, the relevant window of exposure. The relevant timing for the investigation of NR is PND12-14 in male rat offspring when the nipples are visible in the female littermates. At this time in development, the nipples/areolas are visible through the skin without excessive fur that may interfere with the investigation (Schwartz et al., 2021). It should be mentioned that though the occurrence of nipples/areolas in male offspring is believed to be relatively stable throughout life, it may be responsive to postnatal changes. Permanent nipple/areola retention is observed in some but not all in utero exposure studies with antiandrogens inducing nipple/areola retention at PND 12-14. Most of the differences between studies seem explainable by the window of exposure, dose levels and methods for investigation used, but the responsiveness of nipple/areola retention to postnatal changes remains to be fully explored (Schwartz et al., 2021).
Sex
Data presented in this KER support that disruption of androgen action during fetal life can lead to increased nipple/areola retention in male rat offspring. Since female mice and rat offspring, in general, have 10 (mice) or 12 (rats) nipples at the relevant time of investigation, increased nipple/areola retention at that time point is not a relevant endpoint for females.

References:
Amato, C. M., Yao, H. H.-C., & Zhao, F. (2022). One Tool for Many Jobs: Divergent and Conserved Actions of Androgen Signaling in Male Internal Reproductive Tract and External Genitalia. Frontiers in Endocrinology, 13. https://doi.org/10.3389/fendo.2022.910964
Chamberlain, N. L., Driver, E. D., & Miesfeld, R. L. (1994). The length and location of CAG trinucleotide repeats in the androgen receptor N-terminal domain affect transactivation function. Nucleic Acids Research, 22(15), 3181–3186. https://doi.org/10.1093/nar/22.15.3181
Goldman AS, Shapiro B, & Neumann F. (1976). Role of testosterone and its metabolites in the differentiation of the mammary gland in rats. Endocrinology, 99(6), 1490–1495. https://doi.org/10.1210/endo-99-6-1490
Gray, L. E., Furr, J. R., Conley, J. M., Lambright, C. S., Evans, N., Cardon, M. C., Wilson, V. S., Foster, P. M., & Hartig, P. C. (2019). A Conflicted Tale of Two Novel AR Antagonists in Vitro and in Vivo: Pyrifluquinazon Versus Bisphenol C. Toxicological Sciences, 168(2), 632–643. https://doi.org/10.1093/toxsci/kfz010
Greene, R. R., Burrill, M. W., & Ivy, A. C. (1941). Experimental intersexuality: The effects of combined estrogens and androgens on the embryonic sexual development of the rat. Journal of Experimental Zoology, 87(2), 211–232. https://doi.org/10.1002/jez.1400870203
Imperato-McGinley J, Binienda Z, Gedney J, & Vaughan ED Jr. (1986). Nipple differentiation in fetal male rats treated with an inhibitor of the enzyme 5 alpha-reductase: definition of a selective role for dihydrotestosterone. Endocrinology, 118(1), 132–137. https://doi.org/10.1210/endo-118-1-132
Kang, H.-Y., Huang, K.-E., Chang, S. Y., Ma, W.-L., Lin, W.-J., & Chang, C. (2002). Differential Modulation of Androgen Receptor-mediated Transactivation by Smad3 and Tumor Suppressor Smad4. Journal of Biological Chemistry, 277(46), 43749–43756. https://doi.org/10.1074/jbc.M205603200
Kratochwil, K. (1977). Development and loss of androgen responsiveness in the embryonic rudiment of the mouse mammary gland. Developmental Biology, 61(2), 358–365. https://doi.org/10.1016/0012-1606(77)90305-0
Kratochwil, K., & Schwartz, P. (1976). Tissue interaction in androgen response of embryonic mammary rudiment of mouse: identification of target tissue for testosterone. Proceedings of the National Academy of Sciences, 73(11), 4041–4044. https://doi.org/10.1073/pnas.73.11.4041
Mayer, J. A., Foley, J., De La Cruz, D., Chuong, C. M., & Widelitz, R. (2008). Conversion of the nipple to hair-bearing epithelia by lowering bone morphogenetic protein pathway activity at the dermal-epidermal interface. The American Journal of Pathology, 173(5), 1339–1348. https://doi.org/10.2353/AJPATH.2008.070920
Nightingale, J., Chaudhary, K. S., Abel, P. D., Stubbs, A. P., Romanska, H. M., Mitchell, S. E., Stamp, G. W. H., & Lalani, E.-N. (2003). Ligand Activation of the Androgen Receptor Downregulates E-Cadherin-Mediated Cell Adhesion and Promotes Apoptosis of Prostatic Cancer Cells. Neoplasia, 5(4), 347–361. https://doi.org/10.1016/S1476-5586(03)80028-3
OECD (2013), Guidance Document Supporting OECD Test Guideline 443 on the Extended One-Generational Reproductive Toxicity Test, OECD Series on Testing and Assessment, No. 151, OECD Publishing, Paris, ENV/JM/MONO(2013)10
OECD (2025a), Test No. 443: Extended One-Generation Reproductive Toxicity Study, OECD Guidelines for the Testing of Chemicals, Section 4, OECD Publishing, Paris, https://doi.org/10.1787/9789264185371-en.
OECD (2025b), Test No. 421: Reproduction/Developmental Toxicity Screening Test, OECD Guidelines for the Testing of Chemicals, Section 4, OECD Publishing, Paris, https://doi.org/10.1787/9789264264380-en.
OECD (2025c), Test No. 422: Combined Repeated Dose Toxicity Study with the Reproduction/Developmental Toxicity Screening Test, OECD Guidelines for the Testing of Chemicals, Section 4, OECD Publishing, Paris, https://doi.org/10.1787/9789264264403-en.
Ogino, Y., Ansai, S., Watanabe, E. et al. Evolutionary differentiation of androgen receptor is responsible for sexual characteristic development in a teleost fish. Nat Commun 14, 1428 (2023). https://doi.org/10.1038/s41467-023-37026-6
Pedersen, E. B., Christiansen, S., & Svingen, T. (2022). AOP key event relationship report: Linking androgen receptor antagonism with nipple retention. In Current Research in Toxicology (Vol. 3). Elsevier B.V. https://doi.org/10.1016/j.crtox.2022.100085
Schwartz, C. L., Christiansen, S., Hass, U., Ramhøj, L., Axelstad, M., Löbl, N. M., & Svingen, T. (2021). On the Use and Interpretation of Areola/Nipple Retention as a Biomarker for Anti-androgenic Effects in Rat Toxicity Studies. In Frontiers in Toxicology (Vol. 3). Frontiers Media S.A. https://doi.org/10.3389/ftox.2021.730752
Tut, T. G., Ghadessy, F. J., Trifiro, M. A., Pinsky, L., & Yong, E. L. (1997). Long Polyglutamine Tracts in the Androgen Receptor Are Associated with Reduced Trans -Activation, Impaired Sperm Production, and Male Infertility 1. The Journal of Clinical Endocrinology & Metabolism, 82(11), 3777–3782. https://doi.org/10.1210/jcem.82.11.4385
Welsh, M., Saunders, P. T. K., Fisken, M., Scott, H. M., Hutchison, G. R., Smith, L. B., & Sharpe, R. M. (2008). Identification in rats of a programming window for reproductive tract masculinization, disruption of which leads to hypospadias and cryptorchidism. JOURNAL OF CLINICAL INVESTIGATION, 118(4), 1479–1490. https://doi.org/10.1172/JCI34241
Welsh, M., Suzuki, H., & Yamada, G. (2014). The Masculinization Programming Window. In O. Hiort & S. F. Ahmed (Eds.), UNDERSTANDING DIFFERENCES AND DISORDERS OF SEX DEVELOPMENT (DSD) (Vol. 27, pp. 17–27). https://doi.org/10.1159/000363609
Wolf C Jr, Lambright C, Mann P, Price M, Cooper RL, Ostby J, Gray LE Jr. Administration of potentially antiandrogenic pesticides (procymidone, linuron, iprodione, chlozolinate, p,p'-DDE, and ketoconazole) and toxic substances (dibutyl- and diethylhexyl phthalate, PCB 169, and ethane dimethane sulphonate) during sexual differentiation produces diverse profiles of reproductive malformations in the male rat. Toxicol Ind Health. 1999 Jan-Mar;15(1-2):94-118. doi: 10.1177/074823379901500109. PMID: 10188194.
You, L., Casanova, M., Archibeque-Engle, S., Sar, M., Fan, L.-Q., & Heck, A. (1998). Impaired Male Sexual Development in Perinatal Sprague-Dawley and Long-Evans Hooded Rats Exposed in Utero and Lactationally to p,p’-DDE. In TOX1COLOGICAL SCIENCES (Vol. 45). https://academic.oup.com/toxsci/article/45/2/162/1653877